Pathway figure: Activation of synaptic NMDAR mediates survival pathway and induces LTP and LTD
Paper: Role of glutamate and NMDA receptors in Alzheimer’s disease. Rui Wang, et al. J Alzheimers Dis. ;57(4):1041-1048. PMC5791143, Figure 2

Caption: Activation of synaptic NMDAR mediates survival pathway and induces LTP and LTD. In classical synaptic plasticity model, synaptic NMDAR activity activates CaMKII and phosphatases, which triggers LTP and LTD, respectively. Moreover, the activation of synaptic NMDARs suppresses the pro-apoptotic signaling molecules and pathways such as caspases, APAF1 and Puma occurred in cytoplasm; and it also promotes the expression of the pro-survival transcriptional factors such as CREB and suppresses the expression of pro-apoptotic transcription factors such as FOXO and p53, which, in turn, inhibits apoptosis and promotes cell survival.
